PUB25 (plant U-box 25)
Arabidopsis thaliana, UbiBrowser, known E3 ligase substrates

E3 family: Other

Substrates (1):
- MYB15 (myb domain protein 15): Both PUB25 and PUB26 poly-ubiquitinate MYB15, a transcriptional repressor of the CBF-dependent cold signaling pathway, leading to MYB15 degradation and thus enhanced CBF expression under cold stress; PMID 31543444
